MNXR206745: reaction in the MetaNetX namespace

Reaction: S-(PGA2)-glutathione + H(+) = 5-trans-PGA2 + glutathione
Mass and charge balanced.
Compounds:
- S-(PGA2)-glutathione (MNXM1560438; vmhM:CE6235), C30H45N3O10S, charge -2, SMILES CCCCCC(O)/C=C/[C@@H]1C(SC[C@@H](N=C([O-])CC[C@@H](N)C(=O)O)C(O)=NCC(=O)O)CC(=O)[C@@H]1C/C=C/CCCC(=O)[O-]
- H(+) (MNXM1; mnx:PROTON), H, charge 1, SMILES [H+]
- 5-trans-PGA2 (MNXM38302; chebi:184988), C20H30O4, charge 0, SMILES CCCCC[C@H](O)/C=C/[C@H]1C=CC(=O)[C@@H]1C/C=C/CCCC(=O)O
- glutathione (MNXM490899; chebi:57925), C10H16N3O6S, charge -1, SMILES [NH3+][C@@H](CCC(=O)N[C@@H](CS)C(=O)NCC(=O)[O-])C(=O)[O-]

The same reaction in each source database:
- VMH RE3554C: Reduced glutathione + prostaglandin-a2 => S-(PGA2)-glutathione
- VMH RE3554M: Reduced glutathione + prostaglandin-a2 => S-(PGA2)-glutathione
- VMH RE3554R: Reduced glutathione + prostaglandin-a2 => S-(PGA2)-glutathione
